MNXR158443: Cholestanetriol 26-Monooxygenase

Reaction: H(+) (MNXM1) + O2 (MNXM735438) + NADPH (MNXM738702) + 3Alpha,7Alpha,24-Trihydroxy-5Beta-Cholestan-26-Al (MNXM744540) = 3alpha,7alpha,24-trihydroxy-5beta-cholestan-26-oic acid (MNXM36915) + NADP(+) (MNXM5) + H2O (WATER)
Mass and charge balanced.

The same reaction in each source database:
- BiGG HMR_1751 (Cholestanetriol 26-Monooxygenase): H2O H2O + Nicotinamide adenine dinucleotide phosphate + 3,7,24THCA = Nicotinamide adenine dinucleotide phosphate - reduced + O2 O2 + 3Alpha,7Alpha,24-Trihydroxy-5Beta-Cholestan-26-Al
- VMH HMR_1751: O2 + Nicotinamide adenine dinucleotide phosphate - reduced + 3Alpha,7Alpha,24-Trihydroxy-5Beta-Cholestan-26-Al => Water + Nicotinamide adenine dinucleotide phosphate + 3,7,24THCA
